Curated chemical-gene interactions, Comparative Toxicogenomics Database
Organism: Rattus norvegicus

Interactions in context:
- the compound promotes the reaction [[Antimony Potassium Tartrate results in increased abundance of Antimony] which results in decreased expression of BCL2 protein] (PMID 32920012)
- the compound inhibits the reaction [[Antimony Potassium Tartrate results in increased abundance of Antimony] which results in increased expression of CCND1 protein] (PMID 34571074)
- the compound inhibits the reaction [[Antimony Potassium Tartrate results in increased abundance of Antimony] which results in increased expression of GFAP protein] (PMID 34571074)
- the compound inhibits the reaction [[Antimony Potassium Tartrate results in increased abundance of Antimony] which results in increased expression of NOS2 protein] (PMID 34571074)

Effects on cell and tissue processes:
- the compound promotes the reaction [[Antimony Potassium Tartrate results in increased abundance of Antimony] which results in increased apoptotic process], in PC12 Cells (PMID 32920012)
- the compound inhibits the reaction [3,3'-dichlorobiphenyl results in increased dendrite arborization], in Brain, Neurons, Cells, Cultured (PMID 30225637)

Compound: 666-15 compound (MeSH C000621942)
